LSS (lanosterol synthase (2,3-oxidosqualene-lanosterol cyclase))
Signalling relations curated in SPIKE. Organism: Homo sapiens.

Upstream: MYC activates (+) LSS by transcription regulation. MYC putative target genes [Zeller 2006, PMID 17093053]